Organism: Escherichia coli K-12 MG1655
Source: RegulonDB 14.5
Location: 2863593-2865012, forward strand
Promoter sequences: the transcription start is the capital letter

Genes in order:
1. ygbL (b2738): putative 3-oxo-tetronate 4-phosphate decarboxylase YgbL
2. ygbM (b2739): putative 2-oxo-tetronate isomerase YgbM

Transcription units:
- ygbL, ygbM. Weak evidence.

Operon: ygbLM
